ARSENOBETAINE (cpd11597) in ModelSEED biochemistry

formula C5H11AsO2, charge 0, mass 178.0; SMILES C[As+](C)(C)CC(=O)[O-]; InChIKey SPTHHTGLGVZZRH-UHFFFAOYSA-N

Synonyms: 2-(trimethylarsaniumyl)acetate; 2-(trimethylarsonio)acetate

KEGG C19331; MetaCyc CPD-23517

Formed in:
- H2O [inside] + ATP [inside] + ARSENOBETAINE [outside] => ADP [inside] + Phosphate [inside] + H+ [inside] + ARSENOBETAINE [inside] (rxn05504)
- H+ [outside] + ARSENOBETAINE [outside] <=> H+ [inside] + ARSENOBETAINE [inside] (rxn05505)